Organism: Gibberella intermedia (Bulb rot disease fungus) (Fusarium proliferatum)

Member: Ent-kaurene oxidase, gene CYP503A1, UniProt Q701P2, EC 1.14.14.86
  ent-kaur-16-ene + 3 reduced [NADPH--hemoprotein reductase] + 3 O2 => ent-kaur-16-en-19-oate + 3 oxidized [NADPH--hemoprotein reductase] + 4 H2O + 4 H(+) [RHEA:32323]
  ent-kaur-16-ene + reduced [NADPH--hemoprotein reductase] + O2 => ent-kaur-16-en-19-ol + oxidized [NADPH--hemoprotein reductase] + H2O + H(+) [RHEA:13045]
  ent-kaur-16-en-19-ol + reduced [NADPH--hemoprotein reductase] + O2 => ent-kaur-16-en-19-al + oxidized [NADPH--hemoprotein reductase] + 2 H2O + H(+) [RHEA:21304]
  ent-kaur-16-en-19-al + reduced [NADPH--hemoprotein reductase] + O2 => ent-kaur-16-en-19-oate + oxidized [NADPH--hemoprotein reductase] + H2O + 2 H(+) [RHEA:10928]
  Cofactors: heme
  Location: Membrane; Single-pass membrane protein

Pathway: gibberellin biosynthesis (plant hormone biosynthesis) in Gibberella intermedia (Bulb rot disease fungus) (Fusarium proliferatum).
